Organism: Homo sapiens
Source: GPCRdb, family

Members (407):
OR10A2, OR10A3, OR10A4, OR10A5, OR10A6, OR10A7, OR10AC1, OR10AD1, OR10AG1, OR10C1, OR10D3, OR10G2, OR10G3, OR10G4, OR10G6, OR10G7, OR10G8, OR10G9, OR10H1, OR10H2, OR10H3, OR10H4, OR10H5, OR10J1, OR10J3, OR10J4, OR10J5, OR10K1, OR10K2, OR10P1, OR10Q1, OR10R2, OR10S1, OR10T2, OR10V1, OR10W1, OR10X1, OR10Z1, OR11A1, OR11G2, OR11H1, OR11H12, OR11H2, OR11H4, OR11H6, OR11H7, OR11L1, OR12D1, OR12D2, OR12D3
OR13A1, OR13C2, OR13C3, OR13C4, OR13C5, OR13C7, OR13C8, OR13C9, OR13D1, OR13F1, OR13G1, OR13H1, OR13J1, OR14A16, OR14A2, OR14C36, OR14I1, OR14J1, OR14K1, OR14L1, OR1A1, OR1A2, OR1B1, OR1C1, OR1D2, OR1D4, OR1D5, OR1E1, OR1E2, OR1E3, OR1F1, OR1G1, OR1I1, OR1J1, OR1J2, OR1J4, OR1K1, OR1L1, OR1L3, OR1L4, OR1L6, OR1L8, OR1M1, OR1N1, OR1N2, OR1P1, OR1Q1, OR1S1, OR1S2, OR2A1
OR2A12, OR2A14, OR2A2, OR2A25, OR2A4, OR2A5, OR2A7, OR2AE1, OR2AG1, OR2AG2, OR2AJ1, OR2AK2, OR2AP1, OR2AT4, OR2B11, OR2B2, OR2B3, OR2B6, OR2C1, OR2C3, OR2D2, OR2D3, OR2F1, OR2F2, OR2G2, OR2G3, OR2G6, OR2H1, OR2H2, OR2J1, OR2J2, OR2J3, OR2K2, OR2L13, OR2L2, OR2L3, OR2L5, OR2L8, OR2M2, OR2M3, OR2M4, OR2M5, OR2M7, OR2S2, OR2T1, OR2T10, OR2T11, OR2T12, OR2T2, OR2T27
OR2T29, OR2T3, OR2T33, OR2T34, OR2T35, OR2T4, OR2T5, OR2T6, OR2T7, OR2T8, OR2V1, OR2V2, OR2W1, OR2W3, OR2Y1, OR2Z1, OR3A1, OR3A2, OR3A3, OR4A15, OR4A16, OR4A47, OR4A5, OR4A8, OR4B1, OR4C11, OR4C12, OR4C13, OR4C15, OR4C16, OR4C3, OR4C45, OR4C46, OR4C5, OR4C6, OR4D1, OR4D10, OR4D11, OR4D2, OR4D5, OR4D6, OR4D9, OR4E1, OR4E2, OR4F15, OR4F17, OR4F21, OR4F3, OR4F4, OR4F5
OR4F6, OR4K1, OR4K13, OR4K14, OR4K15, OR4K17, OR4K2, OR4K3, OR4K5, OR4L1, OR4M1, OR4M2, OR4M2B, OR4N2, OR4N4, OR4N4C, OR4N5, OR4P4, OR4Q2, OR4Q3, OR4S1, OR4S2, OR4X1, OR4X2, OR51A2, OR51A4, OR51A7, OR51B2, OR51B4, OR51B5, OR51B6, OR51D1, OR51E1, OR51E2, OR51F1, OR51F2, OR51G1, OR51G2, OR51H1, OR51I1, OR51I2, OR51J1, OR51L1, OR51M1, OR51Q1, OR51S1, OR51T1, OR51V1, OR52A1, OR52A5
OR52B2, OR52B4, OR52B6, OR52D1, OR52E1, OR52E2, OR52E4, OR52E5, OR52E6, OR52E8, OR52H1, OR52I1, OR52I2, OR52J3, OR52K1, OR52K2, OR52L1, OR52M1, OR52N1, OR52N2, OR52N4, OR52N5, OR52P1, OR52R1, OR52W1, OR56A1, OR56A3, OR56A4, OR56A5, OR56B1, OR56B4, OR5A1, OR5A2, OR5AC1, OR5AC2, OR5AK2, OR5AL1, OR5AN1, OR5AP2, OR5AR1, OR5AS1, OR5AU1, OR5B12, OR5B17, OR5B2, OR5B21, OR5B3, OR5C1, OR5D13, OR5D14
OR5D16, OR5D18, OR5F1, OR5G3, OR5H1, OR5H14, OR5H15, OR5H2, OR5H6, OR5H8, OR5I1, OR5J2, OR5K1, OR5K2, OR5K3, OR5K4, OR5L1, OR5L2, OR5M1, OR5M10, OR5M11, OR5M3, OR5M8, OR5M9, OR5P2, OR5P3, OR5T1, OR5T2, OR5T3, OR5V1, OR5W2, OR6A2, OR6B1, OR6B2, OR6B3, OR6C1, OR6C2, OR6C3, OR6C4, OR6C6, OR6C65, OR6C68, OR6C70, OR6C74, OR6C75, OR6C76, OR6F1, OR6J1, OR6K2, OR6K3
OR6K6, OR6M1, OR6N1, OR6N2, OR6P1, OR6Q1, OR6S1, OR6T1, OR6V1, OR6X1, OR6Y1, OR7A10, OR7A17, OR7A5, OR7C1, OR7C2, OR7D2, OR7D4, OR7E24, OR7G1, OR7G2, OR7G3, OR8A1, OR8B12, OR8B2, OR8B3, OR8B4, OR8B8, OR8D1, OR8D2, OR8D4, OR8G1, OR8G5, OR8H1, OR8H2, OR8H3, OR8I2, OR8J1, OR8J2, OR8J3, OR8K1, OR8K3, OR8K5, OR8S1, OR8U1, OR8U3, OR8U8, OR8U9, OR9A2, OR9A4
OR9G1, OR9G4, OR9G9, OR9I1, OR9K2, OR9Q1, OR9Q2

Category: Odorant receptors